CBX7 (chromobox 7)
Homo sapiens, CollecTRI2

Regulator class: candidate transcription cofactor
Content: signed links from curated resources and from text mining of abstracts (ExTRI2); counts in brackets are statements of an increase or a decrease

Activated targets (22):
- PTGIS (prostaglandin I2 synthase): ExTRI2; PMID 32953885
- P4HA3 (prolyl 4-hydroxylase subunit alpha 3): ExTRI2; PMID 32953885
- NQO1 (NAD(P)H quinone dehydrogenase 1): ExTRI2; PMID 36222130
- TFRC (transferrin receptor): ExTRI2; PMID 36222130
- PTEN (phosphatase and tensin homolog): ExTRI2; PMID 28030829
- HMOX1 (heme oxygenase 1): ExTRI2; PMID 36222130
- DKK1 (dickkopf Wnt signaling pathway inhibitor 1): ExTRI2 (4 up, 0 down); PMID 28388562, 25351982
- DDIT3 (DNA damage inducible transcript 3): ExTRI2 (2 up, 0 down); PMID 32390514
- EIF2A (eukaryotic translation initiation factor 2A): ExTRI2 (2 up, 0 down); PMID 32390514
- CDH1 (cadherin 1): ExTRI2, TRRUST, SIGNOR (8 up, 1 down); PMID 19706751, 37151732, 30826432, 21375733, 26175930, 20185297, 28388562
- MYC (MYC proto-oncogene, bHLH transcription factor): ExTRI2; PMID 37753387, 37791390
- HSPA5 (heat shock protein family A (Hsp70) member 5): ExTRI2 (2 up, 0 down); PMID 32390514
- IGKV4-1 (immunoglobulin kappa variable 4-1): ExTRI2; PMID 28273461
- GSTM5 (glutathione S-transferase mu 5): ExTRI2; PMID 32953885
- NFE2L2 (NFE2 like bZIP transcription factor 2): ExTRI2; PMID 36222130
- SOX2 (SRY-box transcription factor 2): ExTRI2; PMID 37753387
- KLF4 (KLF transcription factor 4): ExTRI2; PMID 37753387
- KRAS (KRas proto-oncogene, GTPase): ExTRI2; PMID 28259135
- POU5F1 (POU class 5 homeobox 1): ExTRI2; PMID 37753387
- ENPP2 (ectonucleotide pyrophosphatase/phosphodiesterase 2): ExTRI2; PMID 32953885
- CDKN3 (cyclin dependent kinase inhibitor 3): ExTRI2; PMID 26416703
- RBM38 (RNA binding motif protein 38): ExTRI2; PMID 37158107, 37956225, 37956224

Repressed targets (41):
- AKR1B10 (aldo-keto reductase family 1 member B10): ExTRI2 (0 up, 2 down); PMID 34035231
- AKT1 (AKT serine/threonine kinase 1): ExTRI2; PMID 38028179
- BCL2 (BCL2 apoptosis regulator): ExTRI2; PMID 26216446
- CBX1 (chromobox 1): ExTRI2; PMID 22226355
- CBX2 (chromobox 2): ExTRI2; PMID 22226354
- CBX4 (chromobox 4): ExTRI2; PMID 22226354
- CBX8 (chromobox 8): ExTRI2 (0 up, 2 down); PMID 22226354, 27449098
- CCN2 (cellular communication network factor 2): ExTRI2; PMID 27291091
- CCNA2 (cyclin A2): ExTRI2; PMID 28123848
- CCNE1 (cyclin E1): ExTRI2, TRRUST (0 up, 6 down); PMID 22214847, 28460453, 25190058
- CD274 (CD274 molecule): ExTRI2 (0 up, 3 down); PMID 35526483
- CDK2 (cyclin dependent kinase 2): ExTRI2; PMID 28123848
- CDKN1A (cyclin dependent kinase inhibitor 1A): ExTRI2; PMID 25328137
- CDKN2A (cyclin dependent kinase inhibitor 2A): ExTRI2 (7 up, 22 down); PMID 21060834, 20541999, 15897876, 36253447, 25328137, 17374722, 27326334, 26416703 and 9 more
- CDKN2B (cyclin dependent kinase inhibitor 2B): ExTRI2 (2 up, 2 down); PMID 20541999, 36176277, 21060834
- CDKN2B-AS1 (CDKN2B and CDKN2A antisense cis and trans regulatory RNA 1): ExTRI2 (3 up, 1 down); PMID 36176277
- EPHA2 (EPH receptor A2): ExTRI2; PMID 35843065
- F2 (coagulation factor II, thrombin): ExTRI2; PMID 37151732
- FASLG (Fas ligand): ExTRI2 (0 up, 3 down); PMID 25449062
- FGFR3 (fibroblast growth factor receptor 3): ExTRI2 (0 up, 3 down); PMID 36396821
- GPX1 (glutathione peroxidase 1): ExTRI2; PMID 36222130
- GPX4 (glutathione peroxidase 4): ExTRI2; PMID 36222130
- ITGB3 (integrin subunit beta 3): ExTRI2; PMID 28273461, 38028179
- LDHA (lactate dehydrogenase A): ExTRI2; PMID 37791390
- MAPK1 (mitogen-activated protein kinase 1): ExTRI2 (0 up, 2 down); PMID 35646140, 26216446
- MAPK14 (mitogen-activated protein kinase 14): ExTRI2; PMID 26216446
- MIR9-1 (microRNA 9-1): ExTRI2; PMID 26416703
- NR2E1 (nuclear receptor subfamily 2 group E member 1): ExTRI2; PMID 25328137
- PDE4B (phosphodiesterase 4B): ExTRI2 (0 up, 2 down); PMID 34977026
- POU2F2 (POU class 2 homeobox 2): ExTRI2 (0 up, 2 down); PMID 35526483
- S100A11 (S100 calcium binding protein A11): ExTRI2; PMID 35693076
- SLC7A11 (solute carrier family 7 member 11): ExTRI2; PMID 36222130
- SPINK1 (serine peptidase inhibitor Kazal type 1): ExTRI2; PMID 37151732, 24865347
- SPP1 (secreted phosphoprotein 1): ExTRI2 (1 up, 3 down); PMID 25595895, 26175930, 30826432, 24865347
- TGFB1 (transforming growth factor beta 1): ExTRI2; PMID 38028179
- TNFSF10 (TNF superfamily member 10): ExTRI2; PMID 24375438
- TWIST1 (twist family bHLH transcription factor 1): ExTRI2; PMID 32205869
- USP44 (ubiquitin specific peptidase 44): ExTRI2; PMID 37791390
- VIM (vimentin): ExTRI2; PMID 28388562, 38028179
- YAP1 (Yes1 associated transcriptional regulator): ExTRI2; PMID 27291091
- ZEB1 (zinc finger E-box binding homeobox 1): ExTRI2; PMID 28388562

Targets with no sign in the literature, given a negative sign by the database's default rules (11):
- CDH2 (cadherin 2): ExTRI2; PMID 28388562
- EGR1 (early growth response 1): ExTRI2; PMID 30826432, 24865347
- FOS (Fos proto-oncogene, AP-1 transcription factor subunit): ExTRI2; PMID 24865347
- FOSB (FosB proto-oncogene, AP-1 transcription factor subunit): ExTRI2; PMID 24865347
- GATA4 (GATA binding protein 4): ExTRI2; PMID 29459770
- MMP2 (matrix metallopeptidase 2): ExTRI2; PMID 28388562
- MMP9 (matrix metallopeptidase 9): ExTRI2; PMID 28388562
- SFRP4 (secreted frizzled related protein 4): ExTRI2; PMID 32952624
- SOX11 (SRY-box transcription factor 11): ExTRI2; PMID 29459770
- STEAP1 (STEAP family member 1): ExTRI2; PMID 24865347
- TARDBP (TAR DNA binding protein): ExTRI2; PMID 37158107, 37956225, 37956224
